Reaction: 3'-Phosphoadenylyl sulfate + Aniline <-> Adenosine 3',5'-bisphosphate + Benzenamine sulfate (SABIO-RK)
Pathways: Sulfur metabolism
KEGG Reaction: R01861